Azatadine (INN)
KEGG drug D07482

Properties
- Formula: C20H22N2
- Exact mass: 290.1783
- Mol weight: 290.40

Efficacy
- Antiallergic, H1 receptor antagonist

Targets
- HRH1

Pathways of the targets
- Neuroactive ligand-receptor interaction (hsa04080)
- Inflammatory mediator regulation of TRP channels (hsa04750)

Interactions
- Drug interaction

Class
- Anti-allergic agent
- DG01557  Histamine receptor antagonist
- DG01482  Histamine receptor H1 antagonist

Classification
- Anatomical Therapeutic Chemical (ATC) classification > R RESPIRATORY SYSTEM > R06 ANTIHISTAMINES FOR SYSTEMIC USE > R06A ANTIHISTAMINES FOR SYSTEMIC USE > R06AX Other antihistamines for systemic use > R06AX09 Azatadine
- Drug groups > Anti-allergic agent > DG01557  Histamine receptor antagonist > DG01482  Histamine receptor H1 antagonist > DG01112  Azatadine
- Target-based classification of drugs > G Protein-coupled receptors > Rhodopsin family > Histamine > HRH1

Comment
- Same as: C07774
- ATC code: R06AX09
- Chemical structure group: DG01112

Cross-references
- CAS: 3964-81-6
- PubChem: 51091807
- LigandBox: D07482
- NIKKAJI: J8.281C
